A compound

Properties
* Formula: C6H11O6PS
* Exact mass: 242.0014
* Mol weight: 242.19

Reactions
* S-Methyl-5-thio-D-ribulose 1-phosphate <=> this compound + H2O (R07392, EC 4.2.1.109)
* this compound <=> 2-Hydroxy-3-keto-5-methylthiopentenyl-1-phosphate (R07393, EC 3.1.3.77, 5.3.2.5)
* this compound + H2O <=> 1,2-Dihydroxy-5-(methylthio)pent-1-en-3-one + Orthophosphate (R07395, EC 3.1.3.77)

Pathways
* Cysteine and methionine metabolism (map00270)
* Metabolic pathways (map01100)

Modules
* Methionine salvage pathway (M00034)

Name of this compound: 2,3-Diketo-5-methylthiopentyl-1-phosphate
KEGG compound C15650
Also called: 5-(Methylthio)-2,3-dioxopentyl phosphate; 5-(Methylsulfanyl)-2,3-dioxopentyl phosphate

Cross-references
* PubChem: 17396640
* NIKKAJI: J2.178.133I
